Possible Homo sapiens genes, matched automatically to the figure's text: PTGER2, MT-CO2, STAT3, MMP2, MMP9

Caption: Cyclooxygenase 2 (COX2) promotes ovarian cancer cell proliferation and invasion via the prostaglandin E2 (PGE2)/ nuclear factor-kappa B (NF-κB) signaling pathway.
Paper: Cyclooxygenase 2 Promotes Proliferation and Invasion in Ovarian Cancer Cells via the PGE2/NF-κB Pathway. Xiao Zhang, et al. Cell Transplant. 2019 Dec;28(1 Suppl):1S-13S. PMC7016469, F6
Pathway figure: Cyclooxygenase 2 (COX2) promotes ovarian cancer cell proliferation and invasion via the prostaglandin E2 (PGE2)/ nuclear factor-kappa B (NFKB) signaling pathway
